Reaction: L-Glutamate + 3-Cyano-L-alanine <-> H2O + gamma-Glutamyl-beta-cyanoalanine (SABIO-RK)